Terpenoid compounds metabolism in Ligilactobacillus salivarius DSM 20555 = ATCC 11741
Subsystem of Koduru2022 - Lactobacillus salivarius ATCC 11741 (BioModels MODEL2210190008), a genome-scale metabolic model of Ligilactobacillus salivarius DSM 20555 = ATCC 11741. It holds 22 reactions and 17 genes.

1. acetyl-CoA C-acetyltransferase (ACACT1), EC 2.3.1.9
   2 Acetyl-CoA → Acetoacetyl-CoA + CoA  (cytoplasm)

2. Hydroxymethylglutaryl CoA synthase (HMGCOAS), EC 4.1.3.5
   Acetoacetyl-CoA + Acetyl-CoA + H2O → CoA + H+ + Hydroxymethylglutaryl-CoA  (cytoplasm)
   Genes: COBRAProtein272

3. Mevalonate NAD oxidoreductase CoA acetylating (MVNOR), EC 1.1.1.88
   CoA + (R)-Mevalonate + 2 NAD+ ⇌ 2 H+ + Hydroxymethylglutaryl-CoA + 2 NADH  (cytoplasm)
   Genes: COBRAProtein523

4. Hydroxymethylglutaryl CoA reductase (HMGCOAR), EC 1.1.1.34
   2 H+ + Hydroxymethylglutaryl-CoA + 2 NADPH → CoA + (R)-Mevalonate + 2 NADP+  (cytoplasm)
   Genes: COBRAProtein523

5. mevalonate kinase (MEVK), EC 2.7.1.36
   ATP + (R)-Mevalonate → (R)-5-Phosphomevalonate + ADP + H+  (cytoplasm)
   Genes: COBRAProtein315 or COBRAProtein187

6. phosphomevalonate kinase (PMEVK), EC 2.7.4.2
   (R)-5-Phosphomevalonate + ATP → (R)-5-Diphosphomevalonate + ADP  (cytoplasm)
   Genes: COBRAProtein386

7. diphosphomevalonate decarboxylase (DPMVD), EC 4.1.1.33
   (R)-5-Diphosphomevalonate + ATP → ADP + CO2 + Isopentenyl diphosphate + Phosphate  (cytoplasm)
   Genes: COBRAProtein162

8. dimethylallyltranstransferase (DMATT), EC 2.5.1.1
   Dimethylallyl diphosphate + Isopentenyl diphosphate → Geranyl diphosphate + Diphosphate  (cytoplasm)
   Genes: COBRAProtein159

9. geranyltranstransferase (GRTT), EC 2.5.1.10
   Geranyl diphosphate + Isopentenyl diphosphate → Farnesyl diphosphate + Diphosphate  (cytoplasm)
   Genes: COBRAProtein159

10. Undecaprenyl diphosphate synthase (UDCPDPS), EC 2.5.1.31
   Farnesyl diphosphate + 8 Isopentenyl diphosphate → 8 Diphosphate + Undecaprenyl diphosphate  (cytoplasm)
   Genes: COBRAProtein478 and COBRAProtein477

11. Farnesyl diphosphate Isopentenyl diphosphate farnesyl cistransferase (FT), EC 2.5.1.1
   Farnesyl diphosphate + Isopentenyl diphosphate → Diphosphate + Trans,trans,cis-Geranylgeranyl diphosphate  (cytoplasm)
   Genes: COBRAProtein477

12. prenyl transferase (FRTT2), EC 2.5.1.29
   Farnesyl diphosphate + 4 Isopentenyl diphosphate → All-trans-Heptaprenyl diphosphate + 4 Diphosphate  (cytoplasm)
   Genes: COBRAProtein478

13. 1 4 dihydroxy 2 naphthoate octaprenyltransferase (DHNAOT), EC 2.5.1.74
   1,4-Dihydroxy-2-naphthoate + All-trans-Heptaprenyl diphosphate + NAD+ → 2 Demethylmenaquinone 7 + CO2 + NADH + Diphosphate  (cytoplasm)
   Genes: COBRAProtein155

14. S adenosylmethione2 demethylmenaquinone methyltransferase (AMMQT8_1), EC 2.1.1.163
   2 Demethylmenaquinone 7 + S-Adenosyl-L-methionine → S-Adenosyl-L-homocysteine + H+ + Menaquinone 7  (cytoplasm)
   Genes: COBRAProtein63

15. isopentenyl-diphosphate D-isomerase (IPDDI), EC 5.3.3.2
   Isopentenyl diphosphate ⇌ Dimethylallyl diphosphate  (cytoplasm)
   Genes: COBRAProtein286

16. geranylgeranyl diphosphate synthase (OCTDPS), EC 2.5.1.90
   geranylgeranyl diphosphate synthase + 5 Isopentenyl diphosphate → All-trans-Octaprenyl diphosphate + 5 Diphosphate  (cytoplasm)
   Genes: COBRAProtein155

17. geranylgeranyl diphosphate synthase (FRTT), EC 2.5.1.29
   geranylgeranyl diphosphate synthase + Isopentenyl diphosphate → Geranylgeranyl diphosphate + Diphosphate  (cytoplasm)
   Genes: COBRAProtein478

18. protoporphyrinogen oxidase (aerobic) (PPPGO), EC 1.3.3.4
   1.5 O2 + Protoporphyrinogen IX → 3 H2O + Protoporphyrin  (cytoplasm)
   Genes: COBRAProtein394

19. Adenosylcobyric acid synthase (glutamine-hydrolysing) (ADCYRS), EC 6.3.5.10
   Adenosyl cobyrinate diamide + 4 ATP + 4 L-Glutamine + 4 H2O ⇌ Adenosyl-cobyric acid + 4 ADP + 4 L-Glutamate + 4 H+ + 4 Phosphate  (cytoplasm)
   Genes: COBRAProtein551

20. 2-succinyl-6-hydroxy-2,4-cyclohexadiene-1-carboxylate synthase (SHCHCS), EC 4.2.99.20
   2-succinyl-6-hydroxy-2,4-cyclohexadiene → 2-Succinyl-6-hydroxy-2,4-cyclohexadiene-1-carboxylate + Pyruvate  (cytoplasm)
   Genes: COBRAProtein584

21. o-succinylbenzoate-CoA ligase (SUCBZL), EC 6.2.1.26
   ATP + CoA + O-Succinylbenzoate → AMP + Diphosphate + O-Succinylbenzoyl-CoA  (cytoplasm)
   Genes: COBRAProtein585

22. naphthoate synthase (NPHS), EC 4.1.3.36
   O-Succinylbenzoyl-CoA → CoA + 1,4-Dihydroxy-2-naphthoate  (cytoplasm)
   Genes: COBRAProtein581